lipopolysaccharide, Escherichia coli O111 B4
Equus caballus, Comparative Toxicogenomics Database, MeSH C440499

Lipopolysaccharide, Escherichia coli O111 B4 results in increased expression of mRNA:
- IL10, IL6, TLR2, TNF (PMID 23840549)
- IL1B, NOS2, SCN7A (PMID 32471037)

Lipopolysaccharide, Escherichia coli O111 B4 results in increased expression of protein:
- IL10, TNF (PMID 23840549)
- SCN8A (PMID 32471037)

Lipopolysaccharide, Escherichia coli O111 B4 results in decreased expression of mRNA:
- TLR9 (PMID 23840549)

Interactions in context:
- [Pam(3)CSK(4) peptide co-treated with lipopolysaccharide, Escherichia coli O111 B4] results in increased expression of IL10 mRNA (PMID 23840549)
- [Pam(3)CSK(4) peptide co-treated with lipopolysaccharide, Escherichia coli O111 B4] results in increased expression of IL10 protein (PMID 23840549)
- Lidocaine inhibits the reaction [lipopolysaccharide, Escherichia coli O111 B4 results in increased expression of IL1B mRNA] (PMID 32471037)
- neosaxitoxin inhibits the reaction [lipopolysaccharide, Escherichia coli O111 B4 results in increased expression of IL1B mRNA] (PMID 32471037)
- [Pam(3)CSK(4) peptide co-treated with lipopolysaccharide, Escherichia coli O111 B4] results in increased expression of IL6 mRNA (PMID 23840549)
- Lidocaine inhibits the reaction [lipopolysaccharide, Escherichia coli O111 B4 results in increased expression of NOS2 mRNA] (PMID 32471037)
- neosaxitoxin inhibits the reaction [lipopolysaccharide, Escherichia coli O111 B4 results in increased expression of NOS2 mRNA] (PMID 32471037)
- [Pam(3)CSK(4) peptide co-treated with lipopolysaccharide, Escherichia coli O111 B4] results in increased expression of TLR2 mRNA (PMID 23840549)
- [Pam(3)CSK(4) peptide co-treated with lipopolysaccharide, Escherichia coli O111 B4] results in decreased expression of TLR9 mRNA (PMID 23840549)
- Lidocaine inhibits the reaction [lipopolysaccharide, Escherichia coli O111 B4 results in increased expression of TNF mRNA] (PMID 32471037)
- Lidocaine inhibits the reaction [lipopolysaccharide, Escherichia coli O111 B4 results in increased expression of TNF protein] (PMID 32471037)
- lipopolysaccharide, Escherichia coli O111 B4 results in increased expression of and results in increased secretion of TNF protein (PMID 32471037)
- neosaxitoxin inhibits the reaction [lipopolysaccharide, Escherichia coli O111 B4 results in increased expression of TNF mRNA] (PMID 32471037)
- neosaxitoxin inhibits the reaction [lipopolysaccharide, Escherichia coli O111 B4 results in increased expression of TNF protein] (PMID 32471037)
- [Pam(3)CSK(4) peptide co-treated with lipopolysaccharide, Escherichia coli O111 B4] results in increased expression of TNF mRNA (PMID 23840549)
- [Pam(3)CSK(4) peptide co-treated with lipopolysaccharide, Escherichia coli O111 B4] results in increased expression of TNF protein (PMID 23840549)

Effects on cell and tissue processes:
- Lidocaine inhibits the reaction [lipopolysaccharide, Escherichia coli O111 B4 results in increased positive regulation of nitric oxide biosynthetic process], in Leukocytes, Mononuclear, Macrophages, Cells, Cultured (PMID 32471037)
- lipopolysaccharide, Escherichia coli O111 B4 results in increased positive regulation of nitric oxide biosynthetic process, in Leukocytes, Mononuclear, Macrophages, Cells, Cultured (PMID 32471037)
- [lipopolysaccharide, Escherichia coli O111 B4 results in increased positive regulation of nitric oxide biosynthetic process] which results in increased secretion of Nitric Oxide, in Leukocytes, Mononuclear, Macrophages, Cells, Cultured (PMID 32471037)
- neosaxitoxin inhibits the reaction [lipopolysaccharide, Escherichia coli O111 B4 results in increased positive regulation of nitric oxide biosynthetic process], in Leukocytes, Mononuclear, Macrophages, Cells, Cultured (PMID 32471037)
